Organism: Homo sapiens
Assembly: Heterotrimer

Components:
- STX17 (Syntaxin-17, UniProt P56962), 1 copy
- SNAP47 (Synaptosomal-associated protein 47, UniProt Q5SQN1), 1 copy
- VAMP8 (Vesicle-associated membrane protein 8, UniProt Q9BV40), 1 copy

Evidence: biological system reconstruction evidence based on inference from background scientific knowledge used in manual assertion (ECO:0005547)
References: PMID 25686604, PMID 29790818, PMID 37848589, PMID 23217709, PMID 30655294, PMID 38534345, PMID 38182888

Complex: SNARE complex STX17-SNAP47-VAMP8
Complex Portal accession: CPX-26401

SNARE complex required for the fusion of the double-membraned autophagosome with the single-membraned lysosome during both selective autophagy under non-starvation conditions and starvation-induced autophagy. Mediates membrane fusion through the spontaneous assembly of four complementary SNARE (soluble N-ethylmaleimide-sensitive factor attachment protein receptors) motifs. SNAREs bind to each other in-trans, that is, with SNAREs anchored in each apposed tethered membrane. The assembly process leads to a tight connection between the fusing membranes and initiates membrane fusion..

Properties: When interacting sets of SNAREs are combined, the SNARE motifs spontaneously associate to form elongated coiled coils of four intertwined, parallel alpha-helices (a SNAREpin), with each helix being provided by a different SNARE motif. The centre of the bundle contains 16 stacked layers of interacting side chains. These layers are largely hydrophobic, except for a central 0 layer that contains three highly conserved glutamine (Q) residues and one highly conserved arginine (R) residue. SNARE motifs are classified into Qa-, Qb-, Qc- and R-SNAREs and the hetero-oligomeric SNARE complexes that drive membrane fusion require that each parallel four-helix bundles is invariant and contains one each of the Qa-, Qb-, Qc- and R-SNAREs. SNAP47 contains both a Qb- and Qc-SNARE motif.

Gene Ontology: lysosomal membrane (GO:0005765); SNARE complex (GO:0031201); autophagosome membrane (GO:0000421); vesicle fusion (GO:0006906); macroautophagy (GO:0016236); cellular response to starvation (GO:0009267)